Deoxycytidylate deaminase (DCTD protein, DCTD, UniProt F1MQM8)

Organism: not recorded

Reactions catalysed
dCMP + Water => dUMP + Ammonia